IFNGR1: innate immunity interactions
Curated in InnateDB. Organism: Homo sapiens.

BCL6 interacts with IFNGR1 (transcriptional regulation; IFNGR1 dna). chromatin immunoprecipitation assay, B cell, ascites, PMID 19965633
EGR1 interacts with IFNGR1 (physical association; IFNGR1 dna). chromatin immunoprecipitation assay, monocyte, peripheral blood, PMID 19374776
IDO1 interacts with IFNGR1 (physical association; IDO1 dna). chromatin immunoprecipitation assays, epithelial cell, amniotic cell line, PMID 16785527
IFNG interacts with IFNGR1 (physical association). nuclear magnetic resonance, PMID 10986460; cross-linking study, PMID 7673114
IFNGR1 interacts with JAK1 (physical association). pull down, B cell, plasmacytoma cell line, PMID 12133952; affinity chromatography technology, PMID 21689637
IFNGR1 interacts with STAT1 (physical association). coimmunoprecipitation, PMID 8910398; affinity chromatography technology, PMID 10848598; anti bait coimmunoprecipitation, B cell, B-lymphoblastoid cell line, PMID 10848598
IFNGR2 interacts with IFNGR1 (physical association). fluorescent resonance energy transfer, fibroblast, kidney, PMID 12438563; fluorescent resonance energy transfer, fibroblast, kidney, PMID 16467876
IRF1 interacts with IFNGR1 (physical association). chromatin immunoprecipitation assays, epithelial cell, amniotic cell line, PMID 16785527; affinity chromatography technology, epithelial cell, amniotic cell line, PMID 16785527; electrophoretic mobility supershift assay, epithelial cell, amniotic cell line, PMID 16785527
IRF2 interacts with IFNGR1 (physical association; IFNGR1 dna). chromatin immunoprecipitation assays, esophageal squamous cell carcinoma cell, PMID 18281489
Myd88 interacts with IFNGR1 (physical association). anti bait coimmunoprecipitation, epithelial cell, embryonic kidney cell line, PMID 16491077
STAT1 physically interacts with IFNGR1 (physical interaction). affinity chromatography technology, epithelial cell, ovary, PMID 8605876